Cytidine deaminase (CDD1, YLR245C, UniProt Q06549); also called CDA, Cytidine aminohydrolase

Organism: Saccharomyces cerevisiae S288C
EC: 3.5.4.5
Location: Cytoplasmic
General function: Involved in zinc ion binding
Specific function: This enzyme scavenge exogenous and endogenous cytidine and 2'-deoxycytidine for UMP synthesis

Reactions
water + hydron + Cytidine => Uridine + Ammonium
water + hydron + 2'-Deoxycytidine => 2'-Deoxyuridine + Ammonium

Pathways
Pyrimidine metabolism (PW002469); Pyrimidine metabolism (ec00240)

Metabolites
Cytidine; Ammonia; Uridine; Ammonium; 2'-Deoxycytidine; 2'-Deoxyuridine; hydron; water

Gene Ontology
Function: hydrolase activity, acting on carbon-nitrogen (but not peptide) bonds, in cyclic amidines; catalytic activity; cytidine deaminase activity; binding; ion binding; cation binding; metal ion binding; transition metal ion binding; zinc ion binding; hydrolase activity; hydrolase activity, acting on carbon-nitrogen (but not peptide) bonds
Process: metabolic process; pyrimidine nucleoside metabolic process; nitrogen compound metabolic process; pyrimidine ribonucleoside metabolic process; cellular nitrogen compound metabolic process; cytidine metabolic process; nucleobase, nucleoside, nucleotide and nucleic acid metabolic process; nucleobase, nucleoside and nucleotide metabolic process; nucleoside metabolic process

References
PMID 10501935, PMID 9169871, PMID 17322287, PMID 14562106, PMID 15148397